cipamfylline
Mus musculus, Comparative Toxicogenomics Database, MeSH C466758

Effects on cell and tissue processes:
- [Dextran Sulfate affects xanthine metabolic process] which results in decreased abundance of cipamfylline, in Testis (PMID 35093514)
